Biosynthesis of thiomuracin A in Nonomuraea sp. Bp3714-39

Organism: Nonomuraea sp. Bp3714-39 (NCBI taxon 653921)
Biosynthetic class: ribosomal, RiPP (RiPP type Thiopeptide; peptidases tpdH)
Locus: FJ461360.1. Evidence linking the locus to the compound: Gene expression correlated with compound production
Annotation: completeness complete, quality questionable.

Compounds
thiomuracin A: C59H50N14O12S6, 1338.2057 Da; SMILES C[C@@H](C1CO1)[C@@H]1NC(=O)[C@H](CC2=CC=C(O)C=C2)NC(=O)C2=CSC(=N2)[C@@H](NC(=O)C2=C(C)SC(=N2)[C@H](CC(N)=O)NC(=O)C2=CSC(=N2)C2=C(N=C(C=C2)C2=NC(=CS2)C(=O)NC(=C)C(=O)NC(=C)C(O)=O)C2=CSC(=N2)C2=CSC1=N2)[C@H](O)C1=CC=CC=C1; bioactivity: antibacterial; database ids npatlas:NPA0468

Genes, in cluster order
tpdI (ACS83777.1; 403 aa, - strand): coproporphyrinogen III oxidase. role: scaffold biosynthesis; domains PF04055
tpdJ1 (ACS83778.1; 387 aa, - strand): cytochrome P450 monooxygenase. role: scaffold biosynthesis; domains p450
tpdJ2 (ACS83779.1; 406 aa, - strand): cytochrome P450 monooxygenase. predicted role: biosynthetic, additional; domains p450
tpdR (ACS83780.1; 243 aa, - strand): TetR transcriptional regulator. role: regulation
tpdA (ACS83781.1; 49 aa, + strand): thiomuracin prepropeptide. role: scaffold biosynthesis
tpdB (ACS83782.1; 870 aa, + strand): dehydratase. role: scaffold biosynthesis; domains Lant_dehydr_N
tpdC (ACS83783.1; 271 aa, + strand): dehydratase. role: scaffold biosynthesis; domains Lant_dehydr_C
tpdD (ACS83784.1; 319 aa, + strand): hypothetical protein. predicted role: biosynthetic; domains Lant_dehydr_C
tpdE (ACS83785.1; 428 aa, + strand): dehydrogenase. role: scaffold biosynthesis; domains PF00881
tpdF (ACS83786.1; 630 aa, + strand): hypothetical protein. predicted role: biosynthetic; domains Thiopeptide_F_RRE, Heterocycloanthracin_C_RRE, YcaO
tpdG (ACS83787.1; 614 aa, + strand): cyclodehydratase. role: scaffold biosynthesis; domains YcaO, TIGR03604
tpdH (ACS83788.1; 444 aa, + strand): peptidase. role: scaffold biosynthesis

References: PMID 19338336